Organism: Homo sapiens
Source: UniProt tissue, tissue

Members (4):
KRBA1, MED13L, RYR1, RYR2

Category: Brain (cerebellum)